Receptor: Ncr3-ps
Organism: Mus musculus

Ligands in cell-cell communication lists:
1. Bag6 (Large proline-rich protein BAG6): listed by CellChatDB v2; BAG signalling; secreted signaling; PMID 30021652